Operon: ecpA
Organism: Escherichia coli K-12 MG1655
Source: RegulonDB 14.5
Location: 310084-310671, reverse strand
Promoter sequences: the transcription start is the capital letter

Genes in order:
1. ecpA (b0293): common pilus major subunit

Transcription units:
- ecpA, from promoter ecpAp (sigma70), start -126 from ecpA, sequence gcaacctaaatcgattgccagaattgaaaattgtagtgtgaagacagtgtatacccatcgGcgtaatgctgaggccaagct; activated by MatA. Weak evidence.
